Target: AK3
Organism: Homo sapiens
Identifier: Q9UIJ7
Protein name: GTP:AMP phosphotransferase AK3, mitochondrial

Regulation collected from pathway and interaction resources:
ARNT+HIF1A complex activates AK3 [SPIKE; PMID 14517667]
MYC (Myc proto-oncogene protein) activates AK3 [SPIKE; PMID 17093053]
AR (Androgen receptor) regulates transcription of AK3 [HTRIdb; PMID 20610535]
FOXP3 (Forkhead box protein P3) regulates transcription of AK3 [HTRIdb; PMID 20554955]
Transcription factors without a cited paper, each regulates transcription of AK3: E2F1 [PAZAR, RegNetwork, TRED, DoRothEA confidence A]
Binding partners, no direction known: APPBP2 [HuRI, IntAct; PMID 25416956, 32296183]

Intercellular roles and location: intracellular